A lipid-related gene of Mus musculus (LIPID MAPS Proteome Database).

Similarity: Belongs to the ADIPOR family. {ECO:0000305}.
Subcellular Location: Membrane {ECO:0000305}; Multi-pass membrane protein {ECO:0000305}.
GO function: receptor activity (IBA)
GO component: integral component of membrane (IEA)
Domains: AdipoR/Haemolysin-III-related

This is Paqr9, progestin and adipoQ receptor family member IX (Mus musculus).